B3GALNT2 (Homo sapiens): relations recorded in Comparative Toxicogenomics Database
Gene-to-gene relations here were derived automatically, often by joining two papers through a shared chemical. They need not mean that one gene acts on the other.

B3GALNT2 has its expression controlled by INS [PMID 28628672].
B3GALNT2 is affected by 3-isobutyl-1-methyl-7H-xanthine [PMID 28628672]; 4,4'-sulfonyldiphenol [PMID 28628672]; CGP 52608 [PMID 28238834]; Resveratrol [PMID 23557933]; all-trans-retinoic acid [PMID 33167477]; cadmium atom [PMID 35301059]; cyclophosphamide [PMID 21527772]; dexamethasone [PMID 28628672]; formaldehyde [PMID 27905399]; hydrogen peroxide [PMID 18951874]; indometacin [PMID 28628672]; methylmercury chloride [PMID 28001369]; sunitinib [PMID 31533062]; theophylline [PMID 18951874]; thimerosal [PMID 27188386]; trichostatin A [PMID 24935251].
B3GALNT2 is in a complex with RORA.